Text mining of the figure suggests these Homo sapiens genes: STAT6, STAT2, JAK3, JAK2, STAT5A, STAT4, STAT3, STAT5B, STAT1, JAK1, TYK2

Caption: The classical STAT-dependent pathway of cytokine receptor cross-talk. The schematic illustration depicts the classical pathway of Jak-STAT-dependent cytokine-mediated regulation of heterologous receptor functions. Cytokine signaling initiates a unique transcriptional program leading to the cellular expression of activating or inhibitory heterologous receptors
Paper: Cooperativity of adaptive and innate immunity: implications for cancer therapy. Anil Shanker, et al. Cancer Immunol Immunother. ;60(8):1061-1074. PMC3508514, F2
Pathway figure: Classical STAT-dependent pathway of cytokine receptor cross-talk
